UVI 3003
Danio rerio, Comparative Toxicogenomics Database, MeSH C525131

UVI 3003 results in decreased expression of protein:
- aco2, acss1, actl6a, afp4, ak1, aldh18a1, aldh9a1a.1, aldh9a1b, aldoaa, aldob, and1, and2, anxa13l, anxa1a, anxa1c, anxa6, apoa2, apobb.1, apoea, apoeb, arl3b, atic, atp1b3a, atp1b4, atp5f1b, atp5po, btf3, calb2b, calr, cap1, capns1a, cct2, cct5, cct6a, cdc73, ckmt1, ckmt2b, clpxa, col2a1a, crkl, ctps1a, cycsb, ddx39ab, dhtkd1, dpydb, dpysl5a, eef2b, eif3i, eif4bb, elavl3, erp44, etfa, fabp3, fahd2a, farsb, fbn3, fgg, fkbp9, fubp1, fubp3, gamt, gart, gch2, glulb, gmps, gnb3b, gpt, hadh, hao1, hbae1.1, hbbe2, hcfc1a, hnrnpa0a, hspd1, idh3b, igf2bp1, impdh1b, krt15, lemd3, mcm4, mdh2, mical1, mif, mphosph8, mta2, mthfd1l, mybphb, myl1, myoz1b, ncapg, ndufs8a, nexn, nos1, nudt21, ola1, pabpc1a, padi2, paics, pck2, pdhb, pfas, phpt1, ppiab, prdx2, prdx5, prkcsh, ptbp1a, rack1, ran, rpa3, rpl10, rpl11, rpl13, rpl17, rpl18, rpl21, rpl30, rpl32, rplp0, rps12, rps19, rps21, rpsa, rrm1, sae1, sdhb, setd3, smc2, sncb, sncga, snd1, stoml2, supt6h, tfa, tgfbi, tktb, tmod4, tnnt3b, top1a, tpi1b, txnl1, tyrp1b, u2af2b, uba1, ubap2b, ubap2l, uchl5, ugp2a, umps, unc45b (PMID 25581642)
- upb1, uqcrc2b, vcp, vtg1, vtg2, ybx1 (PMID 25581642)

UVI 3003 results in increased expression of protein:
- acadvl, ace, acsl1b, agt, ahnak, anpepb.1, apoda.2, atp2a1l, atp5mg, calb2a, calm1a, cant1b, chia.1, cope, copg2, cpa5, cpb1, cpt1ab, cryaa, crygn2, csnk1a1, cth, ctrl, dao.1, dync1h1, eea1, eif3a, eif5b, ela3l, emc10, erlin1, etf1b, fabp1b.1, fabp6, g6pd, gfap, gnat2, gsta.1, gstp1.1, hadhab, hgd, idh1, krt94, lmna, macroh2a2, matn4, mtdha, myh11a, naxe, ndufv1, nop56, nop58, opn1mw1, pfkla, pfn1, pgls, pls1, postnb, prps1a, psat1, psmb4, pvalb2, pvalb8, rbm4.3, rdh5, rpl4, rpl6, rpn2, rps2, rps8a, rtcb, scp2b, sdr16c5b, slmapa, smarca5, smyhc1, snrnp200, srsf1a, stra6, sult1st1, synj1, tnnc1b, tnnc2.2, top2b, tpma, ugt1ab, uox, usp9, vil1, vps35, vwa11, ywhaz, zfyve16 (PMID 25581642)

UVI 3003 affects the expression of protein:
- mthfd1a, ndufa2, nme2b.2, prdx6, psma1, rcvrn3, rps10 (PMID 25581642)

Effects on cell and tissue processes:
- UVI 3003 affects brain development, in Embryo, Nonmammalian (PMID 25186191)
- UVI 3003 affects embryo development ending in birth or egg hatching, in Embryo, Nonmammalian, Animal Fins (PMID 25186191)
- UVI 3003 affects embryo development ending in birth or egg hatching, in Embryo, Nonmammalian, Jaw (PMID 25186191)
- UVI 3003 affects embryo development ending in birth or egg hatching, in Embryo, Nonmammalian, Tail (PMID 25186191)
- UVI 3003 affects embryonic organ development, in Embryo, Nonmammalian, Brain (PMID 25581642)
- UVI 3003 affects embryonic organ development, in Embryo, Nonmammalian, Jaw (PMID 25581642)
- UVI 3003 affects embryonic organ development, in Embryo, Nonmammalian, Tail (PMID 25581642)
- UVI 3003 affects embryonic organ development, in Embryo, Nonmammalian, Notochord (PMID 25581642)
- UVI 3003 affects embryonic organ development, in Embryo, Nonmammalian, Body Regions (PMID 25581642)
- UVI 3003 affects heart development, in Embryo, Nonmammalian, Tail (PMID 25186191)
- UVI 3003 inhibits the reaction [Docosahexaenoic Acids results in increased positive regulation of sequestering of triglyceride], in Adipose Tissue, White (PMID 26812627)
- UVI 3003 inhibits the reaction [GW 3965 results in increased positive regulation of sequestering of triglyceride], in Adipose Tissue, White (PMID 26812627)
- UVI 3003 inhibits the reaction [Rosiglitazone results in increased positive regulation of sequestering of triglyceride], in Adipose Tissue, White (PMID 26812627)
- UVI 3003 inhibits the reaction [SR 11237 results in increased positive regulation of sequestering of triglyceride], in Adipose Tissue, White (PMID 26812627)
- UVI 3003 inhibits the reaction [tributyltin results in increased positive regulation of sequestering of triglyceride], in Adipose Tissue, White (PMID 26812627)
- UVI 3003 results in decreased positive regulation of sequestering of triglyceride, in Adipose Tissue, White (PMID 26812627)
- UVI 3003 affects regulation of heart rate, in Embryo, Nonmammalian, Tail (PMID 25186191)
